schizandrin B
Mus musculus, Comparative Toxicogenomics Database, MeSH C015499

Schizandrin B results in increased activity of protein:
- Mapk1, Mapk3 (PMID 21250784)
- Gsr (PMID 17119269)
- Nr1i2 (PMID 16267138)

Schizandrin B results in decreased activity of protein:
- Cyp2e1, Cyp3a11 (PMID 25753323)

Schizandrin B results in increased expression of mRNA:
- Cyp3a11 (PMID 16267138)

Schizandrin B affects the localization of protein:
- Nfe2l2 (PMID 21250784)

Interactions in context:
- [schizandrin B results in decreased activity of ATR protein] inhibits the reaction [Aphidicolin results in increased expression of BSCL2 mRNA] (PMID 22003191)
- [schizandrin B results in decreased activity of ATR protein] inhibits the reaction [Aphidicolin results in increased phosphorylation of CHEK1 protein] (PMID 22003191)
- [schizandrin B results in decreased activity of ATR protein] inhibits the reaction [Aphidicolin results in increased phosphorylation of TRP53 protein] (PMID 22003191)
- [schizandrin B results in decreased activity of ATR protein] inhibits the reaction [Cisplatin results in increased expression of BSCL2 mRNA] (PMID 22003191)
- [schizandrin B results in decreased activity of ATR protein] inhibits the reaction [Cisplatin results in increased phosphorylation of CHEK1 protein] (PMID 22003191)
- [schizandrin B results in decreased activity of ATR protein] inhibits the reaction [Cisplatin results in increased phosphorylation of TRP53 protein] (PMID 22003191)
- schizandrin B inhibits the reaction [butylbenzyl phthalate results in increased expression of CYP19A1 mRNA] (PMID 38227285)
- schizandrin B inhibits the reaction [butylbenzyl phthalate results in increased expression of CYP19A1 protein] (PMID 38227285)
- schizandrin B inhibits the reaction [butylbenzyl phthalate results in increased expression of CYP1B1 mRNA] (PMID 38227285)
- Buthionine Sulfoximine inhibits the reaction [schizandrin B results in increased activity of GSR protein] (PMID 17119269)
- schizandrin B inhibits the reaction [Carbon Tetrachloride results in increased expression of HSPB1 protein] (PMID 12899939)
- schizandrin B promotes the reaction [Vitamin K 3 results in increased activity of MAPK1 protein] (PMID 21250784)
- schizandrin B promotes the reaction [Vitamin K 3 results in increased activity of MAPK3 protein] (PMID 21250784)

Effects on cell and tissue processes:
- schizandrin B inhibits the reaction [Acetaminophen results in decreased glutathione biosynthetic process], in Liver (PMID 25753323)
- schizandrin B inhibits the reaction [butylbenzyl phthalate results in increased negative regulation of testosterone secretion], in Testis, Leydig Cells (PMID 38227285)
- schizandrin B inhibits the reaction [butylbenzyl phthalate results in increased positive regulation of reactive oxygen species biosynthetic process], in Testis, Leydig Cells (PMID 38227285)
- schizandrin B inhibits the reaction [Doxorubicin results in increased response to oxidative stress], in Heart (PMID 18006777)
